NFYB (nuclear transcription factor Y subunit beta)
Homo sapiens, CollecTRI2

Regulator class: DNA-binding transcription factor
Content: signed links from curated resources and from text mining of abstracts (ExTRI2); counts in brackets are statements of an increase or a decrease

Activated targets (27):
- GFI1B (growth factor independent 1B transcriptional repressor): TRRUST, SIGNOR (2 up, 0 down); PMID 19965638
- TET2 (tet methylcytosine dioxygenase 2): ExTRI2; PMID 26275994
- MBTD1 (mbt domain containing 1): ExTRI2 (4 up, 0 down); PMID 36434485
- CCND2 (cyclin D2): TRRUST; PMID 9339900
- GCH1 (GTP cyclohydrolase 1): SIGNOR (2 up, 0 down); PMID 15496512
- ACTB (actin beta): TFactS, DoRothEA_A; PMID 1762920
- CHEK1 (checkpoint kinase 1): ExTRI2; PMID 29203250
- APOA1 (apolipoprotein A1): ExTRI2; PMID 9070236
- GATA4 (GATA binding protein 4): GEREDB; PMID 21059997
- CIITA (class II major histocompatibility complex transactivator): ExTRI2; PMID 12663676
- SOX18 (SRY-box transcription factor 18): TRRUST, SIGNOR (3 up, 0 down); PMID 18496767
- PHGDH (phosphoglycerate dehydrogenase): SIGNOR (2 up, 0 down); PMID 18378410
- MMP13 (matrix metallopeptidase 13): ExTRI2 (3 up, 0 down); PMID 10330183, 16639721
- ZNF714 (zinc finger protein 714): ExTRI2; PMID 37958512
- STK33 (serine/threonine kinase 33): ExTRI2 (2 up, 0 down); PMID 34536775
- UQCRQ (ubiquinol-cytochrome c reductase complex III subunit VII): GEREDB; PMID 8596431
- CDKN1B (cyclin dependent kinase inhibitor 1B): TRRUST; PMID 15064717
- FXR2 (FMR1 autosomal homolog 2): TRRUST, DoRothEA_A (2 up, 0 down); PMID 16886907
- E2F1 (E2F transcription factor 1): ExTRI2 (2 up, 0 down); PMID 29203250
- HSPA1B (heat shock protein family A (Hsp70) member 1B): Pavlidis2021; PMID 24041570
- BGLAP (bone gamma-carboxyglutamate protein): ExTRI2; PMID 10523637, 11891855
- HSPA1A (heat shock protein family A (Hsp70) member 1A): Pavlidis2021; PMID 24041570
- TET1 (tet methylcytosine dioxygenase 1): ExTRI2; PMID 26275994
- IL10 (interleukin 10): CytReg; PMID 16256199
- PDGFRB (platelet derived growth factor receptor beta): ExTRI2; PMID 15454570
- TPH1 (tryptophan hydroxylase 1): TRRUST; PMID 9645961
- HLA-DQB2 (major histocompatibility complex, class II, DQ beta 2): ExTRI2; PMID 9442396

Repressed targets (10):
- GSTP1 (glutathione S-transferase pi 1): ExTRI2; PMID 16778223, 19282111
- SKA2 (spindle and kinetochore associated complex subunit 2): ExTRI2; PMID 28257042
- SHMT2 (serine hydroxymethyltransferase 2): ExTRI2 (0 up, 2 down); PMID 37742129
- CHRNA5 (cholinergic receptor nicotinic alpha 5 subunit): ExTRI2; PMID 30097758
- PRR11 (proline rich 11): ExTRI2; PMID 28257042
- CDC25B (cell division cycle 25B): ExTRI2, NTNU Curated (0 up, 4 down); PMID 22132193, 34484679
- TOP2A (DNA topoisomerase II alpha): ExTRI2, NTNU Curated (2 up, 4 down); PMID 21252292
- TP53 (tumor protein p53): ExTRI2; PMID 18187512
- IL4 (interleukin 4): CytReg; PMID 7930616
- TNFSF11 (TNF superfamily member 11): CytReg (1 up, 2 down); PMID 15601870

Targets with no sign in the literature, given a positive sign by the database's default rules (22):
- ABCB1 (ATP binding cassette subfamily B member 1): TRRUST; PMID 18234965
- ABO (ABO, alpha 1-3-N-acetylgalactosaminyltransferase and alpha 1-3-galactosyltransferase): GEREDB; PMID 10077971
- ATP1A3 (ATPase Na+/K+ transporting subunit alpha 3): TFactS
- COL11A1 (collagen type XI alpha 1 chain): GEREDB; PMID 12805369
- COL1A2 (collagen type I alpha 2 chain): GEREDB; PMID 7814413
- COL5A3 (collagen type V alpha 3 chain): GEREDB; PMID 20424664
- CYC1 (cytochrome c1): GEREDB; PMID 2676721
- FAS (Fas cell surface death receptor): TRRUST; PMID 9261184
- FMO3 (flavin containing dimethylaniline monoxygenase 3): ExTRI2; PMID 30814476
- FOS (Fos proto-oncogene, AP-1 transcription factor subunit): TRRUST; PMID 23595228
- GLA (galactosidase alpha): ExTRI2; PMID 11369700
- GRIA4 (glutamate ionotropic receptor AMPA type subunit 4): ExTRI2; PMID 29704264
- HBB (hemoglobin subunit beta): TRRUST; PMID 15833715
- HDAC5 (histone deacetylase 5): ExTRI2; PMID 37742129
- HOXB7 (homeobox B7): TRRUST; PMID 12697323
- IGFBP1 (insulin like growth factor binding protein 1): HTRI; PMID 10687862
- LPIN1 (lipin 1): TRRUST; PMID 19553673
- PPARA (peroxisome proliferator activated receptor alpha): ExTRI2; PMID 25980933
- PTTG1 (PTTG1 regulator of sister chromatid separation, securin): ExTRI2; PMID 32163388
- SOX3 (SRY-box transcription factor 3): TRRUST; PMID 19799567
- SPP1 (secreted phosphoprotein 1): ExTRI2; PMID 10344214
- STK11 (serine/threonine kinase 11): TRRUST; PMID 22412893
